Possible Homo sapiens genes, matched automatically to the figure's text: LPA

Caption: Tryptophan metabolism pathways in differentially abundant genera in gut microbiome of patients suffering from neurological diseases and healthy individuals. Each panel corresponds to a set of microbiome data obtained from patients of a neurological disease and matched healthy individuals. The genera differentially enriched in diseased cohorts have been shown with orange bars, while those differentially abundant in healthy cohorts have been shown with cyan bars. The pathways that have been predicted in differentially abundant genera in diseased or healthy individuals have been represented by Sankey diagrams. The width of the pathway-genus association represents the “SCORBPEO” value of the genus for the respective pathway.
Paper: Tryptophan Metabolism by Gut Microbiome and Gut-Brain-Axis: An in silico Analysis. Harrisham Kaur, et al. Front Neurosci. 2019;13:1365. PMC6930238, F7
Pathway figure: Tryptophan metabolism pathways in differentially abundant genera in gut microbiome of patients suffering from neurological diseases and healthy individuals
